Ortholog: Autographiviridae protein 7.3
KEGG ortholog K26950
Symbol: gp7.3

[Pathways]
- Virion - Bacteriophages T4 and T7 (map03259)

[Functional classification]
- KEGG Orthology (KO) > Brite Hierarchies > Viral protein families > Viral proteins
- Viral proteins > dsDNA viruses (phages) > Escherichia phage

[References]
- Dunn JJ and Studier FW. Complete nucleotide sequence of bacteriophage T7 DNA and the locations of T7 genetic elements. J Mol Biol 166:477-535 (1983) PMID:6864790
- Kemp P et al. Changes in bacteriophage T7 virion structure at the initiation of infection. Virology 340:307-17 (2005) doi:10.1016/j.virol.2005.06.039
